Organism: Cryptosporidium parvum Iowa II
Source: Library of Apicomplexan Metabolic Pathways (LAMP)

Enzymes:
- Phosphatidylinositol 3-kinase; EC Number: 2.7.1.137; Gene id: cgd2_1340
- Phosphatidylinositol 3-kinase; EC Number: 2.7.1.137; Gene id: cgd6_1760
- 1-Phosphatidylinositol 4-kinase; EC Number: 2.7.1.67; Gene id: cgd6_3390
- 1-Phosphatidylinositol 4-kinase; EC Number: 2.7.1.67; Gene id: cgd8_4500
- 1-phosphatidylinositol-4-phosphate 5-kinase; EC Number: 2.7.1.68; Gene id: cgd6_2570
- 1-phosphatidylinositol-4-phosphate 5-kinase; EC Number: 2.7.1.68; Gene id: cgd8_3280
- CDP diacylglycerol-inositol 3-phosphatidyltransferase; EC Number: 2.7.8.11; Gene id: cgd8_560
- Inositol 1-phosphatase; EC Number: 3.1.3.25; Gene id: cgd2_1810
- Phosphoinositide 5-phosphatase; EC Number: 3.1.3.36; Gene id: cgd2_230
- Phosphoinositide phospholipase C; EC Number: 3.1.4.11; Gene id: cgd4_2560
- SEC14; EC Number: none; Gene id: cgd1_1240
- SEC14; EC Number: none; Gene id: cgd3_1550
- Phosphoinositide binding protein; EC Number: none; Gene id: cgd4_2120
- Phosphoinositide binding protein; EC Number: none; Gene id: cgd7_3980
- SEC14; EC Number: none; Gene id: cgd8_3790
- substrate 1-D-myo-inositol-3P, from Host?
- substrate CDP-diacylglycerol, from Phosphatidylethanolamine and phosphatidylserine metabolism

Pathway name: Inositol phosphate metabolism

Sources of metabolites
